Androstenedione
Macaca fascicularis, Comparative Toxicogenomics Database, MeSH D000735

Effects on cell and tissue processes:
- [Metyrapone affects steroid biosynthetic process] which results in increased abundance of Androstenedione, in Blood (PMID 31474739)
